Organism: Homo sapiens

Regulation collected from pathway and interaction resources:
1. ATR (Serine/threonine-protein kinase ATR) acts on [this gene product] [SPIKE; PMID 18077418]
2. Signalling regulators without a cited paper, each activates [this gene product]: CDC42BPA, PPP1R12A, ROCK1, ROCK2 [Wang]
3. AR (Androgen receptor) regulates transcription of [this gene product] [HTRIdb; PMID 20610535]

Intercellular roles and location: intracellular

Target: SHROOM4
Identifier: Q9ULL8
Protein name: Protein Shroom4